L-glutamate degradation via hydroxyglutarate pathway in Clostridium symbiosum (Bacteroides symbiosus)

Class: Amino-acid degradation

Sub-pathway: crotonoyl-CoA from L-glutamate
Step 1 of 5: NAD-specific glutamate dehydrogenase, gene gdh, UniProt P24295, EC 1.4.1.2
  L-glutamate + NAD(+) + H2O = 2-oxoglutarate + NH4(+) + NADH + H(+) [RHEA:15133]
